Organism: Arabidopsis thaliana
EC: 5.4.99.38

Function
Converts oxidosqualene to camelliol C. Minor production of achilleol and beta-amyrin.

Reactions catalysed
(S)-2,3-Epoxysqualene => Camelliol C

Enzyme or complex: Camelliol C synthase (CAMS1, UniProt P0C8Y0)